# Alg3, ALG3, alpha-1,3- mannosyltransferase (Macaca mulatta)

Lipid-related gene in the LIPID MAPS Proteome Database (LMP013020). Gene ID 287983. UniProt Q5M7T0.

Alternate names: dol-P-Man:Man(5)GlcNAc(2)-PP-Dol alpha-1,3-mannosyltransferase; alpha-1,3-mannosyltransferase ALG3; dolichyl-P-Man:Man(5)GlcNAc(2)-PP-dolichyl mannosyltransferase; asparagine-linked glycosylation 3, alpha-1,3- mannosyltransferase homolog; asparagine-linked glycosylation 3 homolog (yeast, alpha-1,3-mannosyltransferase); asparagine-linked glycosylation 3 homolog (S. cerevisiae, alpha-1,3-mannosyltransferase);
Map Location: 11q23
KEGG pathways: Metabolic pathways; N-Glycan biosynthesis; N-glycan precursor biosynthesis
Reactome pathways: Asparagine N-linked glycosylation; Biosynthesis of the N-glycan precursor (dolichol lipid-linked oligosaccharide, LLO) and transfer to a nascent protein; Metabolism of proteins; Post-translational protein modification
GO function: transferase activity, transferring hexosyl groups (IEA)
GO component: endoplasmic reticulum (IEA); integral component of membrane (IEA)
Domains: Glycosyltransferase, ALG3